# Mettl14 (methyltransferase 14, N6-adenosine-methyltransferase subunit)

Organism: Mus musculus
Source: PhosphoSitePlus regulatory sites

Modified sites with a known effect (2):
- R255 monomethylation: LRKWGYRrCEDICWI | function: protein stabilization | process: cell differentiation, induced | note: stabilizes the methyltransferase complex to its substrate RNA, mESC endoderm differentiation | PMID 34145242
- K398 acetylation: EIERLRPkSPPPKSK | function: protein stabilization | note: stabilization of METTL14 by K398 methylation which increases m6A methylation in SPIN2A | PMID 36864027

Protein type: EC 2.1.1.62; METHYLTRANSFERASE; Methyltransferase
UniProt: Q3UIK4
